# unsaturated pyranuronate lyase
KEGG ortholog K26933
Symbol: kdgF
EC: 4.2.99.25

Reactions catalysed:
4-Deoxy-L-threo-hex-4-enopyranuronate <=> 5-Dehydro-4-deoxy-D-glucuronate (R13196)

Pathways:
Pentose and glucuronate interconversions (map00040)
Metabolic pathways (map01100)
Microbial metabolism in diverse environments (map01120)

Functional classification:
Enzymes > 4. Lyases > 4.2  Carbon-oxygen lyases > 4.2.99  Other carbon-oxygen lyases > 4.2.99.25  unsaturated pyranuronate lyase

Cross-references:
COG: COG1917

References:
Hobbs JK et al. KdgF, the missing link in the microbial metabolism of uronate sugars from pectin and alginate. Proc Natl Acad Sci U S A 113:6188-93 (2016) PMID:27185956
